# CueR regulon

Organism: Pseudomonas mendocina ymp
Source: RegPrecise 3
Regulator type: Transcription factor
Regulation mode: activator (repressor)
Size: 3 genes in 3 operons
Method: comparative genomics reconstruction; positions are relative to the first gene's start codon

Regulated operons:
Operon copA
  Site: ACCTTGCCATGGGGTCAAGGT at -57 (score 5.6)
  copA (Pmen_0821): Copper-translocating P-type ATPase (EC 3.6.3.4)
Operon copZ
  Site: ACCTTGCCATGGTGGCAAGCT at -8 (score 5.7)
  copZ (Pmen_0823): Copper chaperone
Operon copZ
  Site: ACCTTGCCATCGTGTCAAGGT at -72 (score 5.7)
  copZ (Pmen_2225): Copper chaperone

Biological process: Copper resistance
Effector: Copper ion, (Cu+)
Regulator family: MerR
Regulator locus tag: Pmen_0812
Regulog: CueR - Pseudomonadaceae
